# CXCR3-CXCR4 complex

Organism: Homo sapiens
Source: CORUM
Cell line: HEK293T cells
Purification: bioluminescence resonance energy transfer; coimmunoprecipitation; fluorescent resonance energy transfer
Reference: PMID 23170857

Chemokine binding was mutually exclusive on membranes co-expressing CXCR3 and CXCR4 as revealed by equilibrium competition binding and dissociation experiments. The small CXCR3 agonist VUF10661 impaired binding of CXCL12 to CXCR4, whereas small antagonists were unable to cross-inhibit chemokine binding to the other chemokine receptor. In contrast, negative binding cooperativity between CXCR3 and CXCR4 chemokines was not observed in intact cells. The GPCR-HIT approach gave evidence for specific beta-arrestin2 recruitment to CXCR3-CXCR4 heteromers in response to agonist stimulation (PMID: 23170857).

Subunits (2):
- CXCR4 (C-X-C motif chemokine receptor 4): C-X-C chemokine receptor type 4
- CXCR3 (C-X-C motif chemokine receptor 3): C-X-C chemokine receptor type 3

Functions: G protein-coupled receptor signaling pathway; chemokine-mediated signaling pathway
